TRIM38: innate immunity interactions
Curated in InnateDB. Organism: Homo sapiens.

IRF8 interacts with TRIM38 (physical association; TRIM38 dna). chromatin immunoprecipitation assay, B cell, Burkitt lymphoma cell line, PMID 22096565
TRIM38 interacts with AZI2 (physical association). anti tag coimmunoprecipitation, epithelial cell, embryonic kidney cell line, PMID 22539786
TRIM38 interacts with ELAVL1 (physical association; TRIM38 rna). anti bait coimmunoprecipitation, epithelial cell, cervical cancer cell line, PMID 19322201